(2E,6E)-Farnesol
KEGG compound C01126
Also called: 2-trans,6-trans-Farnesol; trans-Farnesol

## Properties
  Formula: C15H26O
  Exact mass: 222.1984
  Mol weight: 222.37

## Reactions
  (2E,6E)-Farnesol + NADP+ <=> 2-trans,6-trans-Farnesal + NADPH + H+ (R03264, EC 1.1.1.216)
  (2E,6E)-Farnesol <=> (2Z,6E)-Farnesol (R03265, EC 5.2.1.9)
  trans,trans-Farnesyl diphosphate + 2 H2O <=> (2E,6E)-Farnesol + 2 Orthophosphate (R08144, EC 3.1.3.-)
  trans,trans-Farnesyl diphosphate + H2O <=> (2E,6E)-Farnesol + Diphosphate (R08697, EC 3.1.7.6)
  2-trans,6-trans-Farnesal <=> (2E,6E)-Farnesol (R09848)
  (2E,6E)-Farnesol + CTP <=> trans,trans-Farnesyl phosphate + CDP (R09849, EC 2.7.1.216)
  (2E,6E)-Farnesol + NAD+ <=> 2-trans,6-trans-Farnesal + NADH + H+ (R10412, EC 1.1.1.354)
  (2E,6E)-Farnesol + Oxygen <=> 2-trans,6-trans-Farnesal + Hydrogen peroxide (R11381, EC 1.1.3.-)

## Pathways
  Terpenoid backbone biosynthesis (map00900)
  Sesquiterpenoid and triterpenoid biosynthesis (map00909)
  Insect hormone biosynthesis (map00981)
  Metabolic pathways (map01100)
  Biosynthesis of secondary metabolites (map01110)

## Modules
  Juvenile hormone biosynthesis, insects, farnesyl-PP => juvenile hormone III (M01047)

## Classification
  Lipids > PR  Prenol lipids > PR01 Isoprenoids > PR0103 C15 isoprenoids (sesquiterpenes) > PR010301 Acyclic farnesane sesquiterpenoids
  Phytochemical compounds > Terpenoids > Sesquiterpenoids (C15) > Farnesenes
  Secondary metabolites in pathway maps [br08011.html] > Biosynthetic pathways and modules of secondary metabolites

## Cross-references
  CAS: 106-28-5
  PubChem: 4357
  ChEBI: 16619
  LIPIDMAPS: LMPR0103010001
  KNApSAcK: C00003132 C00035092
  PDB-CCD: FOF[PDBj]
  J-GLOBAL: J5.049K
